PRR16: innate immunity interactions
Curated in InnateDB. Organism: Homo sapiens.

- APP interacts with PRR16 (physical association). protein array, PMID 21832049